Target: PTPRZ1
Organism: Homo sapiens
Identifier: P23471
Protein name: Receptor-type tyrosine-protein phosphatase zeta

Regulation collected from pathway and interaction resources:
1. PTN (Pleiotrophin) activates PTPRZ1 [BioGRID, CellChatDB, CellPhoneDB, CellTalkDB, DLRP, EMBRACE, Fantom5, HPMR, HPRD, ICELLNET, Ramilowski2015, SPIKE, STRING, UniProt, Wang, connectomeDB2020, iTALK; PMID 10706604, 16814777, 25620911, 28356350, 25644401, 28569747, 17, 16713569]
2. CNTN1 (Contactin-1) acts on PTPRZ1 [Cellinker, DIP, HINT, HPMR, ICELLNET, IntAct, connectomeDB2020; PMID 20133774, 21969550, 9118959, 7628014]
3. MDK (Midkine) acts on PTPRZ1 [CellChatDB, CellPhoneDB, CellTalkDB, DLRP, EMBRACE, Fantom5, HPRD, Ramilowski2015, SPIKE, UniProt, connectomeDB2020, iTALK; PMID 10212223, 28356350, 16713569]
4. TNC (Tenascin) acts on PTPRZ1 [Baccin2019, EMBRACE, Fantom5, HINT, ICELLNET, STRING, connectomeDB2020, iTALK; PMID 20689858, 37356715, 11313993]
5. FYN (Tyrosine-protein kinase Fyn) acts on PTPRZ1 [HPRD, PhosphoPoint; PMID 15925565]
6. IL34 (Interleukin-34) acts on PTPRZ1 [ICELLNET, connectomeDB2020; PMID 23744080]
7. L1CAM (Neural cell adhesion molecule L1) acts on PTPRZ1 [connectomeDB2020; PMID 9117260]
8. NCAM1 (Neural cell adhesion molecule 1) acts on PTPRZ1 [connectomeDB2020; PMID 9117260]
9. EPAS1 (Endothelial PAS domain-containing protein 1) induces transcription of PTPRZ1 [SIGNOR, TRRUST, DoRothEA confidence D; PMID 15833863, 20224786]
10. EGR1 (Early growth response protein 1) induces transcription of PTPRZ1 [PAZAR, Pavlidis2021, DoRothEA confidence D; PMID 18556777]
11. ELK1 (ETS domain-containing protein Elk-1) induces transcription of PTPRZ1 [DoRothEA-A, HTRI, HTRIdb, TRRUST, DoRothEA confidence A; PMID 20224786]
12. Small molecules without a cited paper, each acts on PTPRZ1: 444795 [CancerDrugsDB]

Intercellular roles and location: adhesion, cell adhesion, cell surface, cell surface ligand, extracellular, intracellular, plasma membrane, plasma membrane transmembrane, receptor, secreted, transmembrane
SignaLink pathways: Receptor tyrosine kinase